Data on one enzyme class from the literature (BRENDA) (part 5 of 7)

Expression:
- MCM6 promoter contains cis-elements which are related to salt, drought, ABA cold and wound stresses; Pisum sativum [Dang 2011]

Localisation:
- Hrq1 is localized to telomeres; Saccharomyces cerevisiae [Nickens 2018]
- chloroplast; Pisum sativum [Tuteja 1996]
- cytoplasm (localized majorly in cytoplasm); Plasmodium falciparum [Chauhan 2017]
- mitochondrion (mitochondrial localization of Hmi1p is essential for its role in mtDNA metabolism); Saccharomyces cerevisiae [Monroe 2005]
- nucleus; Pisum sativum, Homo sapiens, Mus musculus, Plasmodium falciparum [Phan 2003, Ng 2015, Chauhan 2017]

Source tissue:
- B-cell; Homo sapiens [Karow 1997a]
- bone; Homo sapiens, Mus musculus [Ng 2015]
- HeLa cell; Homo sapiens [Tuteja 1995]
- leaf; Pisum sativum, Arabidopsis thaliana [Tuteja 1996, Phan 2003, Bagherieh-Najjar 2003]
- osteoblast; Homo sapiens, Mus musculus [Ng 2015]
- schizont; Plasmodium falciparum [Chauhan 2017]
- thymus (calf); Bos taurus [Turchi 1992]
- trophozoite; Plasmodium falciparum [Chauhan 2017]

Variants:
- a mutation of the MCM N-terminal beta-hairpin reduces but does not abolish DNA binding and helicase activity; Saccharolobus solfataricus [Sakakibara 2009]
- a mutation of the zinc finger motif of the MCM protein reduces single-stranded and double-stranded DNA binding and abolishes helicase activity. Removal of the HTH domain from the MCM protein results in an enzyme with increased ATPase and helicase activity. A mutation of the MCM N-terminal beta-hairpin completely abolishes DNA binding and helicase activity; Methanothermobacter thermautotrophicus [Sakakibara 2009]
- construction of PriA incorporated with 4-benzoyl-L-phenylalanine (Bpa), the priA open reading frame is subcloned from pET15-EcPriA into pBAD/His B vector and subjected to site-directed mutagenesis to substitute an amber stop codon (TAG) at specific EcPriA codons targeted for Bpa substitution; Escherichia coli [Windgassen 2016]
- construction of an enzyme knockout PfRecQ1DELTA strain D3. Deletion of PfRecQ1 increases the heterochromatin mark trimethylated (H3K9me3) at the transcription start site (TSS) of the var gene upsC1, that deletion has no effect on the global distribution of H3K9me3 over gene bodies, including those for the var genes. Upon PfRecQ1 deletion, the upsC1 var gene moves from the active perinuclear transcription region to a silenced region of the upsC type, implying that PfRecQ1, but not PfWRN, is essential for maintaining the clonal expression of var genes; Plasmodium falciparum [Li 2019]
- generation of osteoblast-specific Recql4 deficient mice. Acute deletion of Recql4 in primary osteoblasts or shRNA knockdown in an osteoblastic cell line causing failed proliferation, accompanied by cell cycle arrest, induction of apoptosis and impaired differentiation. When cohorts of animals are aged long term, the loss of Recql4 alone is not sufficient to initiate OS. The Recql4fl/fl allele is crossed to a fully penetrant OS model (Osx-Cre p53fl/fl). The Osx-Cre p53fl/flRecql4fl/fl (dKO) animals have a significantly increased OS-free survival compared to Osx-Cre p53fl/fl or Osx-Cre p53fl/flRecql4fl/+ (het) animals. The extended survival is explained when the Recql4 status in the tumors that arose is assessed, and in no case is there complete deletion of Recql4 in the dKO OS. Tumor suppression and osteosarcoma susceptibility are most likely a function of mutant, not null, alleles of RECQL4. Reduced skeletal growth in Osx-Cre Recql4fl/fl mice; Mus musculus [Ng 2015]
- generation of several truncated RecQ enzyme mutants, i.e. RecQ-DELTAC and RecQ-DELTADELTAC proteins. The strand-switching behavior is observed with RecQ proteins that contain a WH domain (wild-type RecQ and RecQ-DELTAC) but not in the variant lacking the WH domain. Structure-function analysis of wild-type and mutant RecQ enzymes, overview. SSB strongly stimulates the unwinding activity of the RecQ-DELTADELTAC protein; Escherichia coli [Bagchi 2018]
- the enzyme can tolerate catalytically inactive subunits and still function as a helicase. A mode of intersubunit communication within mini-chromosome maintenance complex supports a semisequential model for harnessing the energy of ATP binding, hydrolysis, and release in the generation of helicase activity; Saccharolobus solfataricus [Moreau 2007]
- the helicase core is able to regress an artificial replication fork. Swapping of the terminal regions of RECQ4A with the closely related but functionally distinct helicase RECQ4B indicates that in contrast to the C-terminus, the N-terminus of RECQ4A is required for its specific functions in DNA repair and recombination. Generation of diverse enzyme mutants and transgenic Arabidopsis thaliana plants, complementation of the recq4A-4 mutant, different RECQ4A constructs are cloned including a full-length wild-type construct (RECQ4A) and different variants of the RECQ4A ORF in which individual domains are modified or deleted, RECQ4A-HD, RECQ4A-DN, RECQ4A-DN-HD, RECQ-(4B)4A and RECQ-4A(4B), respectively. The recq4A-4 mutant is hypersensitive to treatment with cisplatin; Arabidopsis thaliana [Schroepfer 2014]
- A416R/A420R (mutant shows no helicase activity); Saccharolobus solfataricus [Brewster 2008]
- A416R/A420R (near abrogation of helicase activity); Saccharolobus solfataricus [Brewster 2008]
- A416R/A420R (no helicase activity detectable, wild-type protein exists as hexamers, mutants protein elutes predominantly in the monomer peak); Saccharolobus solfataricus [Brewster 2008]
- C261A (mutant with a disrupted zinc-binding site. One mol of the C261A mutant contains 0.03 atoms); Bacillus cereus [Samuels 2009]
- D327A (about 75% of wild-type helicase activity); Saccharolobus solfataricus [Brewster 2010]
- D488A (mutant has an apparent increase in helicase activity but a reduction in ATPase activity to approximately one third of wild-type levels. This mutant has a gel filtration profile compatible with a dimer or trimer. All other proteins appear hexameric); Saccharolobus solfataricus [Moreau 2007]
- D523N (DNA binding and ATPase activity is comparable to wild-type enzyme, no in vitro replication activity); human papillomavirus 11 [Dixon 2000]
- D542N (DNA binding and ATPase activity is comparable to wild-type enzyme, no in vitro replication activity); human papillomavirus 11 [Dixon 2000]
- E202G/E203G/V204G (mutant shows no helicase activity); Saccharolobus solfataricus [Brewster 2008]
- E307A (inactive in DNA unwinding and partially active in the ATPase assay); Saccharolobus solfataricus [Guo 2010]
- E326A (about 95% of wild-type helicase activity); Saccharolobus solfataricus [Brewster 2010]
- E326A/D327A (about 85% of wild-type helicase activity); Saccharolobus solfataricus [Brewster 2010]
- E326A/D327A/R329A (mutant shows no helicase activity); Saccharolobus solfataricus [Brewster 2008]
- E355A (mutation results in loss of ATPase and DNA helicase activities, and also dsDNA-binding ability, indicating that this residue is involved in the coupling of ATP hydrolysis, dsDNA-binding, and helicase activities); Sulfurisphaera tokodaii [Zhang 2008]
- E422A (up to 2fold higher affinity for the DNA substrate than the wild-type enzyme. ATPase activity and helicase activity are similar to wild-type enzyme); Saccharolobus solfataricus [Liew 2011]
- E422R (has the same affinity as the wild-type enzyme. No ability to hydrolyse ATP, no helicase activity); Saccharolobus solfataricus [Liew 2011]
- E422R/R329E (mutant lacks detectable ATPase and helicase activities); Saccharolobus solfataricus [Liew 2011]
- H146A (mutant enzyme is unable to bind DNA either in single- or double-stranded form and does not display helicase activity); Saccharolobus solfataricus [Pucci 2004]
- H146A (the purified mutant enzyme retains full ATPase activity); Saccharolobus solfataricus [Pucci 2004]
- H293A mutation results in a protein with a significantly higher level of ATPase in the absence of RNA. The mutant protein still unwinds RNA. In the presence of RNA, the H293A mutant hydrolyzes ATP slower than wild-type; Hepacivirus C [Frick 2007]
- I555D/L556S/I557D (mutant shows no helicase activity); Saccharolobus solfataricus [Brewster 2008]
- K116H (an MBP-Rep52 chimera bearing K116H mutation within a consensus helicase- and ATPase-associated motif (motif I or Walker A site) is deficient for both DNA helicase and ATPase activities); adeno-associated virus 2 [Smith 1998]
- K129A (mutant enzyme is unable to bind DNA either in single- or double-stranded form and does not display helicase activity); Saccharolobus solfataricus [Pucci 2004]
- K129A (the purified mutant enzyme retains full ATPase activity); Saccharolobus solfataricus [Pucci 2004]
- K134A (mutation affects binding to duplex DNA molecules, whereas it has no effect on binding to single-stranded DNA and on the DNA unwinding activity); Saccharolobus solfataricus [Pucci 2004]
- K134A (the purified mutant enzyme retains full ATPase activity); Saccharolobus solfataricus [Pucci 2004]
- K194A (mutant enzyme is unable to bind DNA either in single- or double-stranded form and does not display helicase activity); Saccharolobus solfataricus [Pucci 2004]
- K194A (the purified mutant enzyme retains full ATPase activity); Saccharolobus solfataricus [Pucci 2004]
- K230A (site-directed mutagenesis, a Walker A mutant, mutation of a lysine from motif I that is essential for ATPase activity, inactive mutant, used as negative control); Escherichia coli [Windgassen 2016]
- K246A/R247A (indistinguishable from wild-type protein with respect to heat stability. ATPase activity of the mutated protein does not increase in the presence of DNA. Mutation reduces DNA binding); Saccharolobus solfataricus [McGeoch 2005]
- K246A/R247A/K430A (completely inactive as a helicase, ATPase activity of the mutated protein does not increase in the presence of DNA, indistinguishable from wild-type protein with respect to heat stability); Saccharolobus solfataricus [McGeoch 2005]
- K265A/E307A (completely abolished ATPase activity); Saccharolobus solfataricus [Guo 2010]
- K265A/R372I (completely abolished ATPase activity); Saccharolobus solfataricus [Guo 2010]
- K275A (inactive); Caenorhabditis elegans [Jung 2014]
- K318A (site-directed mutagenesis, the mutant shows reduced activity and DNA binding, and increased KD value compared to wild-type. Neither wild-type Hrq1 nor Hrq1-K318A have any effect on overall telomerase activity, no effect on telomerase extension of the Tel15 and Tel30 primers); Saccharomyces cerevisiae [Nickens 2018]
- K323A (about 40% of wild-type helicase activity); Saccharolobus solfataricus [Brewster 2010]
- K323A (reduced helicase activity); Saccharolobus solfataricus [Graham 2011]
- K323A/R440A (reduced helicase activity); Saccharolobus solfataricus [Graham 2011]
- K328A (site-directed mutagenesis, 3-4fold reduced kcat compared to wild-type); Escherichia coli [Windgassen 2016]
- K340H (in a Rep78 A-site mutant protein bearing mutation K340H, the MBP-Rep52 A-site mutant protein fails to exhibit a trans-dominant negative effect when it is mixed with wild-type MBP-Rep52 or MBP-Rep78 in vitro); adeno-associated virus 2 [Smith 1998]
- K346A (ATPase activity of the mutant is noticeably reduced, although not completely abolished, it is almost completely devoid of helicase activity); Saccharolobus solfataricus [Carpentieri 2002]
- K346A (no ATPase activity, no helicase activity); Saccharolobus solfataricus [Brewster 2010]
- K366E (severely compromised helicase activity but only a modest reduction in ATPase activity); Saccharolobus solfataricus [Moreau 2007]
- K430A (completely inactive as a helicase, ATPase activity of the mutated protein does not increase in the presence of DNA, indistinguishable from wild-type protein with respect to heat stability); Saccharolobus solfataricus [McGeoch 2005]
- K481M (site-directed mutagenesis in the Walker A motif of the helicase domain); Arabidopsis thaliana [Schroepfer 2014]
- K484E (mutant enzyme binds the immunoaffinity column poorly, the heparin purified E1/K484E is tested for the above activities. The protein that is recovered shows no activity); human papillomavirus 11 [Dixon 2000]
- K52A (mutant is unable to function as a helicase); Saccharolobus solfataricus [Richards 2008]
- K646stop (mutant lacking domain 5 shows significantly faster rates of DNA unwinding than the wild-type protein); Saccharolobus solfataricus [Richards 2008]
- K653A (mutation of the ATP-binding site reduces activity to about 30% of wild-type. This drop in ATPase activity corresponds to an abrogation of helicase activity observed in the same mutant); Bacillus cereus [Samuels 2009]
- K898N (ATPase-dead mutant which does not exhibit helicase activity); Drosophila melanogaster [Capp 2009]
- L189D/D191R (mutant shows no helicase activity); Saccharolobus solfataricus [Brewster 2008]
- L189D/D191R (near abrogation of helicase activity); Saccharolobus solfataricus [Brewster 2008]
- L189D/D191R (no helicase activity detectable, wild-type protein exists as hexamers, mutants protein elutes predominantly in the monomer peak); Saccharolobus solfataricus [Brewster 2008]
- L325A (about 40% of wild-type helicase activity); Saccharolobus solfataricus [Brewster 2010]
- L565D (has the same affinity as the wild-type enzyme. ATPase properties similar to wild-type enzyme, significant stimulation of helicase activity); Saccharolobus solfataricus [Liew 2011]
- L565K (up to 2fold lower affinity for the DNA substrate than the wild-type enzyme. ATPase properties similar to wild-type enzyme, significant stimulation of helicase activity); Saccharolobus solfataricus [Liew 2011]
- P479S (DNA binding and ATPase activity is comparable to wild-type enzyme, 50% of in vitro replication activity compared to wild-type enzyme); human papillomavirus 11 [Dixon 2000]
- Q329A (site-directed mutagenesis, 2fold reduced kcat compared to wild-type); Escherichia coli [Windgassen 2016]
- Q330A (site-directed mutagenesis, 3-4fold reduced kcat compared to wild-type); Escherichia coli [Windgassen 2016]
- R255A (mutant shows significantly reduced helicase activity); Saccharolobus solfataricus [Richards 2008]
- R320A (mutant shows significantly reduced helicase activity); Saccharolobus solfataricus [Richards 2008]
- R329A (about 50% of wild-type helicase activity); Saccharolobus solfataricus [Brewster 2010]
- R329E (up to 2fold lower affinity for the DNA substrate than the wild-type enzyme. Low and non-DNA-stimulated ATPase activity. Helicase activity is similar to wild-type enzyme); Saccharolobus solfataricus [Liew 2011]
- R331A (no ATPase activity, no helicase activity); Saccharolobus solfataricus [Brewster 2010]
- R331I (has the same affinity as the wild-type enzyme. No ability to hydrolyse ATP, no helicase activity); Saccharolobus solfataricus [Liew 2011]
- R331K (up to 2fold higher affinity for the DNA substrate than the wild-type enzyme. ATPase properties similar to wild-type enzyme. Helicase activity at approximately half the level of wild-type enzyme); Saccharolobus solfataricus [Liew 2011]
- R334A (site-directed mutagenesis, 3-4fold reduced kcat compared to wild-type); Escherichia coli [Windgassen 2016]
- R359A (severely compromised helicase activity but only a modest reduction in ATPase activity); Saccharolobus solfataricus [Moreau 2007]
- R372I (very low levels of ATPase activity and no helicase activity); Saccharolobus solfataricus [Guo 2010]
- R440A (reduced helicase activity); Saccharolobus solfataricus [Graham 2011]
- R662A (mutant lacking the first arginine of the RAR motif in domain 5 shows significantly faster rates of DNA unwinding than the wild-type protein); Saccharolobus solfataricus [Richards 2008]
- T374A (reduced but detectable helicase activity with an increase in ATPase activity); Saccharolobus solfataricus [Moreau 2007]
- T550G/P551G/D552G/S553G/P554G (mutant shows no helicase activity); Saccharolobus solfataricus [Brewster 2008]
- V324A (about 90% of wild-type helicase activity); Saccharolobus solfataricus [Brewster 2010]
- V324A/L325A (about 80% of wild-type helicase activity); Saccharolobus solfataricus [Brewster 2010]
- W333A (site-directed mutagenesis, 12fold reduced kcat compared to wild-type); Escherichia coli [Windgassen 2016]
- Y335A (site-directed mutagenesis, 14fold reduced kcat compared to wild-type); Escherichia coli [Windgassen 2016]

Subunits:
- Escherichia coli RecQ contains three evolutionarily conserved domains: helicase domain, RecQC domain, and helicase-and-RNase-D-C-terminal (HRDC) domain. The WH domain plays a role in DNA binding and in DNA unwinding; Escherichia coli [Bagchi 2018]
- domain structure of MtUvrB, sequence comparisons of UvrB enzymes, comparison with Escherichia coli UvrB enzyme, overview; Mycobacterium tuberculosis [Thakur 2016]
- posttranslational modifications lacking in in vitro- or bacterially synthesized Rep52 may be required for efficient Rep52 multimerization; adeno-associated virus 2 [Smith 1998]
- structure-function relationship; Escherichia coli, Homo sapiens, Geobacillus stearothermophilus, Archaeoglobus fulgidus, Bacillus subtilis [Bhattacharyya 2014]
- x * 110000, His6-tagged enzyme, SDS-PAGE; Caenorhabditis elegans [Jung 2014]
- x * 124000, SDS-PAGE; Homo sapiens [Takata 2013]
- x * 157000, calculated from amino acid sequence; Plasmodium falciparum [Chauhan 2017]
- x * 180000, SDS-PAGE; Homo sapiens [Karow 1997a, Karow 1997b]
- x * 54000, small isoform of RECQ5 helicase, SDS-PAGE; Drosophila melanogaster [Ozsoy 2001]
- x * 87000, recombinant His10-tagged enzyme, SDS-PAGE; Plasmodium falciparum [Suntornthiticharoen 2014]
- x * 90000, SDS-PAGE; Plasmodium falciparum [Suntornthiticharoen 2006a, Suntornthiticharoen 2006b]
- dimer (2 * 100393, the enzyme possesses two different oligomeric states, calculated from sequence); Saccharolobus solfataricus [De Felice 2007]
- dimer (2 * 68000, SDS-PAGE); Pisum sativum [Tuteja 1996]
- dimer (forms monomers and dimers in solution. Only the monomeric form has an ATP-dependent 3'-5' DNA-helicase activity, whereas, both the monomeric and dimeric forms possess DNA strand-annealing capability); Saccharolobus solfataricus [De Felice 2007]
- heptamer (structural polymorphism: in addition to helical filaments and heptameric rings the protein also forms double heptamers, hexamers and double hexamers, octamers and open rings); Methanothermobacter thermautotrophicus [Sakakibara 2009]
- heterodimer (1 * 54000 + 1 * 66000, SDS-PAGE); Pisum sativum [Phan 2003]
- hexamer; Saccharolobus solfataricus, Saccharomyces cerevisiae [Sakakibara 2009, Brewster 2010, Miller 2014, Georgescu 2017]
- hexamer (6 * 75000, 77428, calculated from sequence); Saccharolobus solfataricus [Carpentieri 2002]
- hexamer (6 * 77428, calculated from sequence, wild-type enzyme, critical roles for hexamerization and helicase function is demonstated); Saccharolobus solfataricus [Brewster 2008]
- hexamer (homohexamer, 6 * 93000); Pisum sativum [Tran 2011]
- hexamer (structural polymorphism: in addition to helical filaments and heptameric rings the protein also forms double heptamers, hexamers and double hexamers, octamers and open rings); Methanothermobacter thermautotrophicus [Sakakibara 2009]
- homohexamer; Saccharolobus solfataricus [Rothenberg 2007, Brewster 2008]
- homohexamer (critical roles for hexamerization and helicase function); Saccharolobus solfataricus [Brewster 2008]
- homohexamer (the enzyme can tolerate catalytically inactive subunits and still function as a helicase. A mode of intersubunit communication within mini-chromosome maintenance complex supports a semisequential model for harnessing the energy of ATP binding, hydrolysis, and release in the generation of helicase activity); Saccharolobus solfataricus [Moreau 2007]
- homohexamer (the mini-chromosome maintenance complex binds as a hexamer and slides on the end of a 3'-extended single-stranded DNA tail of a Y-shaped substrate. Binding is oriented so that the motor domain of the protein faces duplex DNA); Saccharolobus solfataricus [McGeoch 2005]
- monomer; Drosophila melanogaster [Capp 2009]
- monomer (1 * 100393, the enzyme possesses two different oligomeric states, calculated from sequence); Saccharolobus solfataricus [De Felice 2007]
- monomer (1 * 128000, SDS-PAGE); Homo sapiens [Tuteja 1995]
- monomer (1 * 85000, the lack of cooperativity observed for both the ATPase and helicase activities lends support to the view that UvrD monomers are the functional unit); Mycobacterium tuberculosis [Curti 2006]
- monomer (BcMCM is a monomer in solution but likely forms the functional oligomer in vivo); Bacillus cereus [Samuels 2009]
- monomer (Mycobacterium tuberculosis UvrB (MtUvrB) exists in solution as a monomer); Mycobacterium tuberculosis [Thakur 2016]
- monomer (forms monomers and dimers in solution. Only the monomeric form has an ATP-dependent 3'-5' DNA-helicase activity, whereas, both the monomeric and dimeric forms possess DNA strand-annealing capability); Saccharolobus solfataricus [De Felice 2007]
- More in isolation, HerA helicase and NurA nuclease possess little or no enzymatic activity. Efficient processing of DNA ends requires their reconstitution in a specific physical complex. The complex is composed of a HerA hexamer bound to a NurA dimer; Saccharolobus solfataricus [Blackwood 2012]
- multimer (Arabidopsis thaliana MCM3 forms multimeric complexes); Arabidopsis thaliana [Rizvi 2016]
- octamer (structural polymorphism: in addition to helical filaments and heptameric rings the protein also forms double heptamers, hexamers and double hexamers, octamers and open rings); Methanothermobacter thermautotrophicus [Sakakibara 2009]
- oligomer (the enzyme exists in solution as a salt-stable dimer and is capable of assembling into a salt-sensitive oligomer that is significantly larger than a hexamer in the presence of a divalent cation (Mg2+) and an adenine nucleotide (ATP, dATP, or ADP) or its analog (ATPgammaS or AMPPNP). Both N-terminal and C-terminal portions of ORF735 (87 and 160 amino acid residues, respectively, in size) are required for protein dimerization but dispensable for the formation of the higher-order oligomer. The protein unwinds DNA only as a large oligomer); Saccharolobus solfataricus [Guo 2010]

Enzyme: EC 5.6.2.4: DNA 3'-5' helicase.

References:
[Frick 2007] Frick, D.N. The hepatitis C virus NS3 protein: a model RNA helicase and potential drug target (2007), Curr. Issues Mol. Biol., 9, 1-20.
[Tuteja 1996] Tuteja, N.; Phan, T.N.; Tewari, K.K. Purification and characterization of a DNA helicase from pea chloroplast that translocates in the 3'-to-5' direction (1996), Eur. J. Biochem., 238, 54-63.
[Phan 2003] Phan, T.N.; Ehtesham, N.Z.; Tuteja, R.; Tuteja, N. A novel nuclear DNA helicase with high specific activity from Pisum sativum catalytically translocates in the 3'->5' direction (2003), Eur. J. Biochem., 270, 1735-1745.
[Curti 2006] Curti, E.; Smerdon, S.J.; Davis, E.O. Characterization of the helicase activity and substrate specificity of Mycobacterium tuberculosis UvrD (2006), J. Bacteriol., 189, 1542-1555.
[Karow 1997a] Karow, J.K.; Chakraverty, R.K. Hickson, I.D.: The Bloom's syndrome gene product is a 3'-5' DNA helicase (1997), J. Biol. Chem., 272, 30611-30604.
[Richards 2008] Richards, J.D.; Johnson, K.A.; Liu, H.; McRobbie, A.M.; McMahon, S.; Oke, M.; Carter, L.; Naismith, J.H.; White, M.F. Structure of the DNA repair helicase Hel308 reveals DNA binding and autoinhibitory domains (2008), J. Biol. Chem., 283, 5118-5126.
[Smith 1998] Smith, R.H.; Kotin, R.M. The Rep52 gene product of adeno-associated virus is a DNA helicase with 3'-to-5' polarity (1998), J. Virol., 72, 4874-4881.
[Sakakibara 2009] Sakakibara, N.; Kelman, L.M.; Kelman, Z. Unwinding the structure and function of the archaeal MCM helicase (2009), Mol. Microbiol., 72, 286-296.
[Turchi 1992] Turchi, J.J.; Murante, R.S.; Bambara, R.A. DNA substrate specificity of DNA helicase E from calf thymus (1992), Nucleic Acids Res., 20, 6075-6080.
[Tuteja 1995] Tuteja, N.; Ochem, A.; Taneja, P.; Tuteja, R.; Skopac, D.; Falaschi, A. Purification and properties of human DNA helicase VI (1995), Nucleic Acids Res., 23, 2457-2463.
[Ozsoy 2001] Ozsoy, A.Z.; Sekelsky, J.J.; Matson, S.W. Biochemical characterization of the small isoform of Drosophila melanogaster RECQ5 helicase (2001), Nucleic Acids Res., 29, 2986-2993.
[Samuels 2009] Samuels, M.; Gulati, G.; Shin, J.H.; Opara, R.; McSweeney, E.; Sekedat, M.; Long, S.; Kelman, Z.; Jeruzalmi, D. A biochemically active MCM-like helicase in Bacillus cereus (2009), Nucleic Acids Res., 37, 4441-4452.
[Suntornthiticharoen 2006a] Suntornthiticharoen, P.; Petmitr, S.; Chavalitshewinkoon-Petmitr, P. Purification and characterization of a novel 3'-5' DNA helicase from Plasmodium falciparum and its sensitivity to anthracycline antibiotics (2006), Parasitology, 133, 389-398.
[Bagherieh-Najjar 2003] Bagherieh-Najjar, M.B.; de Vries, O.M.; Kroon, J.T.; Wright, E.L.; Elborough, K.M.; Hille, J.; Dijkwel, P.P. Arabidopsis RecQsim, a plant-specific member of the RecQ helicase family, can suppress the MMS hypersensitivity of the yeast sgs1 mutant (2003), Plant Mol. Biol., 52, 273-284.
[Dixon 2000] Dixon, E.P.; Pahel, G.L.; Rocque, W.J.; Barnes, J.A.; Lobe, D.C.; Hanlon, M.H.; Alexander, K.A.; Chao, S.F.; Lindley, K.; Phelps, W.C. The E1 helicase of human papillomavirus type 11 binds to the origin of replication with low sequence specificity (2000), Virology, 270, 345-357.
[Monroe 2005] Monroe, D.S. Jr.; Leitzel, A.K.; Klein, H.L.; Matson, S.W. Biochemical and genetic characterization of Hmi1p, a yeast DNA helicase involved in the maintenance of mitochondrial DNA (2005), Yeast, 22, 1269-1286.
[Dang 2011] Dang, H.Q.; Tran, N.Q.; Tuteja, R.; Tuteja, N. Promoter of a salinity and cold stress-induced MCM6 DNA helicase from pea (2011), Plant Signal. Behav., 6, 1006-1008.
[Tran 2011] Tran, N.Q.; Pham, X.H.; Tuteja, R.; Tuteja, N. Inhibition of unwinding and ATPase activities of pea MCM6 DNA helicase by actinomycin and nogalamycin (2011), Plant Signal. Behav., 6, 327-329.
[De Felice 2007] De Felice, M.; Aria, V.; Esposito, L.; De Falco, M.; Pucci, B.; Rossi, M.; Pisani, F.M. A novel DNA helicase with strand-annealing activity from the crenarchaeon Sulfolobus solfataricus (2007), Biochem. J., 408, 87-95.
[Liew 2011] Liew, L.P.; Bell, S.D. The interplay of DNA binding, ATP hydrolysis and helicase activities of the archaeal MCM helicase (2011), Biochem. J., 436, 409-414.
[Brewster 2010] Brewster, A.S.; Slaymaker, I.M.; Afif. S.A.; Chen, X.S. Mutational analysis of an archaeal minichromosome maintenance protein exterior hairpin reveals critical residues for helicase activity and DNA binding (2010), BMC Mol. Biol., 11, 62.
[Zhang 2008] Zhang, S.; Wei, T.; Hou, G.; Zhang, C.; Liang, P.; Ni, J.; Sheng, D.; Shen, Y. Archaeal DNA helicase HerA interacts with Mre11 homologue and unwinds blunt-ended double-stranded DNA and recombination intermediates (2008), DNA Repair, 7, 380-391.
[Guo 2010] Guo, X.; Huang, L. A superfamily 3 DNA helicase encoded by plasmid pSSVi from the hyperthermophilic archaeon Sulfolobus solfataricus unwinds DNA as a higher-order oligomer and interacts with host primase (2010), J. Bacteriol., 192, 1853-1864.
[Carpentieri 2002] Carpentieri, F.; de Felice, M.; de Falco, M.; Rossi, M.; Pisani, F.M. Physical and functional interaction between the mini-chromosome maintenance-like DNA helicase and the single-stranded DNA binding protein from the crenarchaeon Sulfolobus solfataricus (2002), J. Biol. Chem., 277, 12118-12127.
[Pucci 2004] Pucci, B.; De Felice, M.; Rossi, M.; Onesti, S.; Pisani, F.M. Amino acids of the Sulfolobus solfataricus mini-chromosome maintenance-like DNA helicase involved in DNA binding/remodeling (2004), J. Biol. Chem., 279, 49222-49228.
[Rothenberg 2007] Rothenberg, E.; Trakselis, M.A.; Bell, S.D.; Ha, T. MCM forked substrate specificity involves dynamic interaction with the 5'-tail (2007), J. Biol. Chem., 282, 34229-34234.
[Moreau 2007] Moreau, M.J.; McGeoch, A.T.; Lowe, A.R.; Itzhaki, L.S.; Bell, S.D. ATPase site architecture and helicase mechanism of an archaeal MCM (2007), Mol. Cell., 28, 304-314.
[McGeoch 2005] McGeoch, A.T.; Trakselis, M.A.; Laskey, R.A.; Bell, S.D. Organization of the archaeal MCM complex on DNA and implications for the helicase mechanism (2005), Nat. Struct. Mol. Biol., 12, 756-762.
[Graham 2011] Graham, B.W.; Schauer, G.D.; Leuba, S.H.; Trakselis, M.A. Steric exclusion and wrapping of the excluded DNA strand occurs along discrete external binding paths during MCM helicase unwinding (2011), Nucleic Acids Res., 39, 6585-6595.
[Blackwood 2012] Blackwood, J.K.; Rzechorzek, N.J.; Abrams, A.S.; Maman, J.D.; Pellegrini, L.; Robinson, N.P. Structural and functional insights into DNA-end processing by the archaeal HerA helicase-NurA nuclease complex (2012), Nucleic Acids Res., 40, 3183-3196.
[Brewster 2008] Brewster, A.S.; Wang, G.; Yu, X.; Greenleaf, W.B.; Carazo, J.M.; Tjajadi, M.; Klein, M.G.; Chen, X.S. Crystal structure of a near-full-length archaeal MCM: functional insights for an AAA+ hexameric helicase (2008), Proc. Natl. Acad. Sci. USA, 105, 20191-20196.
[Miller 2014] Miller, J.M.; Arachea, B.T.; Epling, L.B.; Enemark, E.J. Analysis of the crystal structure of an active MCM hexamer (2014), Elife, 3, e03433.
[Suntornthiticharoen 2014] Suntornthiticharoen, P.; Srila, W.; Chavalitshewinkoon-Petmitr, P.; Limudomporn, P.; Yamabhai, M. Characterization of recombinant malarial RecQ DNA helicase (2014), Mol. Biochem. Parasitol., 196, 41-44.
[Schroepfer 2014] Schroepfer, S.; Kobbe, D.; Hartung, F.; Knoll, A.; Puchta, H. Defining the roles of the N-terminal region and the helicase activity of RECQ4A in DNA repair and homologous recombination in Arabidopsis (2014), Nucleic Acids Res., 42, 1684-1697.
[Bhattacharyya 2014] Bhattacharyya, B.; Keck, J.L. Grip it and rip it: structural mechanisms of DNA helicase substrate binding and unwinding (2014), Protein Sci., 23, 1498-1507.
[Thakur 2016] Thakur, M.; Kumar, M.B.; Muniyappa, K. Mycobacterium tuberculosis UvrB is a robust DNA-stimulated ATPase that also possesses structure-specific ATP-dependent DNA helicase activity (2016), Biochemistry, 55, 5865-5883 .
[Nickens 2018] Nickens, D.G.; Rogers, C.M.; Bochman, M.L. The Saccharomyces cerevisiae Hrq1 and Pif1 DNA helicases synergistically modulate telomerase activity in vitro (2018), J. Biol. Chem., 293, 14481-14496 .
[Windgassen 2016] Windgassen, T.A.; Keck, J.L. An aromatic-rich loop couples DNA binding and ATP hydrolysis in the PriA DNA helicase (2016), Nucleic Acids Res., 44, 9745-9757 .
[Bagchi 2018] Bagchi, D.; Manosas, M.; Zhang, W.; Manthei, K.A.; Hodeib, S.; Ducos, B.; Keck, J.L.; Croquette, V. Single molecule kinetics uncover roles for E. coli RecQ DNA helicase domains and interaction with SSB (2018), Nucleic Acids Res., 46, 8500-8515 .
[Ng 2015] Ng, A.J.; Walia, M.K.; Smeets, M.F.; Mutsaers, A.J.; Sims, N.A.; Purton, L.E.; Walsh, N.C.; Martin, T.J.; Walkley, C.R. The DNA helicase recql4 is required for normal osteoblast expansion and osteosarcoma formation (2015), PLoS Genet., 11, e1005160 .
[Li 2019] Li, Z.; Yin, S.; Sun, M.; Cheng, X.; Wei, J.; Gilbert, N.; Miao, J.; Cui, L.; Huang, Z.; Dai, X.; Jiang, L. DNA helicase RecQ1 regulates mutually exclusive expression of virulence genes in Plasmodium falciparum via heterochromatin alteration (2019), Proc. Natl. Acad. Sci. USA, 116, 3177-3182 .
[Rizvi 2016] Rizvi, I.; Choudhury, N.R.; Tuteja, N. Arabidopsis thaliana MCM3 single subunit of MCM2-7 complex functions as 3' to 5' DNA helicase (2016), Protoplasma, 253, 467-475 .
[Karow 1997b] Karow, J.K.; Chakraverty, R.K.; Hickson, I.D. The Blooms syndrome gene product is a 3'-5' DNA helicase (1997), J. Biol. Chem., 272, 30611-30614 .
[Capp 2009] Capp, C.; Wu, J.; Hsieh, T.S. Drosophila RecQ4 has a 3'-5' DNA helicase activity that is essential for viability (2009), J. Biol. Chem., 284, 30845-30852 .
[Takata 2013] Takata, K.; Reh, S.; Tomida, J.; Person, M.; Wood, R. Human DNA helicase HELQ participates in DNA interstrand crosslink tolerance with ATR and RAD51 paralogs (2013), Nat. Commun., 4, 2338 .
[Suntornthiticharoen 2006b] Suntornthiticharoen, P.; Petmitr, S.; Chavalitshewinkoon-Petmitr, P. Purification and characterization of a novel 3-5 DNA helicase from Plasmodium falciparum and its sensitivity to anthracycline antibiotics (2006), Parasitology, 133, 389-398 .
[Jung 2014] Jung, H.; Lee, J.; Choi, S.; Lee, H.; Ahn, B. Characterization of the Caenorhabditis elegans HIM-6/BLM helicase Unwinding recombination intermediates (2014), PLoS ONE, 9, e102402 .
[Georgescu 2017] Georgescu, R.; Yuan, Z.; Bai, L.; de Luna Almeida Santos, R.; Sun, J.; Zhang, D.; Yurieva, O.; Li, H.; ODonnell, M.E. Structure of eukaryotic CMG helicase at a replication fork and implications to replisome architecture and origin initiation (2017), Proc. Natl. Acad. Sci. USA, 114, E697-E706 .
[Chauhan 2017] Chauhan, M.; Tarique, M.; Tuteja, R. Plasmodium falciparum specific helicase 3 is nucleocytoplasmic protein and unwinds DNA duplex in 3' to 5' direction (2017), Sci. Rep., 7, 13146 .